SH3GL1P1 (Homo sapiens): relations recorded in Comparative Toxicogenomics Database

SH3GL1P1 is affected by aristolochic acid A [PMID 33212167].